Pentose phosphate pathway in Roseiflexus sp. (strain RS-1)

Class: Carbohydrate degradation

Sub-pathway: D-ribose 5-phosphate from D-ribulose 5-phosphate (non-oxidative stage)
Step 1 of 1: Ribose-5-phosphate isomerase A, gene rpiA (RoseRS_2910), UniProt A5UXC5, EC 5.3.1.6
  aldehydo-D-ribose 5-phosphate = D-ribulose 5-phosphate [RHEA:14657]
  Function: Catalyzes the reversible conversion of ribose-5-phosphate to ribulose 5-phosphate.
  Evidence for the pathway: by sequence model

Sub-pathway: D-glyceraldehyde 3-phosphate and beta-D-fructose 6-phosphate from D-ribose 5-phosphate and D-xylulose 5-phosphate (non-oxidative stage)
Step 2 of 3: Transaldolase, gene tal (RoseRS_4615), UniProt A5V243, EC 2.2.1.2
  D-sedoheptulose 7-phosphate + D-glyceraldehyde 3-phosphate = D-erythrose 4-phosphate + beta-D-fructose 6-phosphate [RHEA:17053]
  Location: Cytoplasm
  Evidence for the pathway: by sequence model
